Pathway figure: Integrin signal transduction pathway
Paper: An integrated approach of immunogenomics and bioinformatics to identify new Tumor Associated Antigens (TAA) for mammary cancer immunological prevention. Federica Cavallo, et al. BMC Bioinformatics. 2005;6(Suppl 4):S7-S7. PMC1866378, F3

Caption: Integrin signal transduction pathway. Part of the integrin signal transduction pathway characterized by an over-representation of 6/204 genes showing an expression linearly linked to the tumor mass increment. The 6 genes found overrepresented are colored in yellow in the integrin pathway.
